Axonal transport is disrupted by the presence of pathogenic forms of normal neuronal proteins, which lead to activation of specific kinase signaling pathways
Regulation of motor proteins, axonal transport deficits and adult-onset neurodegenerative diseases. Scott T Brady, et al. Neurobiol Dis. ;105:273-282. PMC5522763, Figure 3

Axonal transport is disrupted by the presence of pathogenic forms of normal neuronal proteins, which lead to activation of specific kinase signaling pathways. For example, tau filaments activate a phosphatase PP1/GSK3P pathway (), which preferentially phosphorylates conventional kinesin motors containing KLC2 (). This phosphorylation in turn leads to release of kinesin from the associated cargo vesicle. Similarly, pathogenic forms of huntingtin activate a MAP kinase pathway leading to JNK3, which preferentially phosphorylates motors containing kinesin-1B and -1C subunits and inhibits their interaction with microtubules (). JNK3 also inhibits retrograde AT, but the specific cytoplasmic dynein subunit that is modified has not been identified.

Automatic matches of the figure's words to Homo sapiens gene names (unchecked): MAPK10, MAPT, GSK3B
